Relations of Homo sapiens MAOB in Recon X, through Pathway Commons
Pathway Commons derived these pairs by rule from the database's reactions. Any PMIDs belong to those reactions, and may not test the pair.

MAOB catalyses a step that follows the step catalysed by AOC1 [PMID 8144586, 8920635, 9653080, 10344773, 12072962, 15035803 and 1 more]; AOC3 [PMID 8920635, 9653080, 10344773, 12072962, 15035803]; COMT [PMID 1847521, 3996536, 8920635, 9653080, 10867119, 15035803 and 1 more]; COMTD1 [PMID 8920635, 9653080, 15035803]; DBH [PMID 8920635, 9653080, 15035803]; MOXD1 [PMID 8920635, 9653080, 15035803]; PNMT [PMID 8920635, 9653080, 15035803]; PRDX6 [PMID 8920635, 9164836, 9653080, 15035803]; SAT1 [PMID 4156831, 12803540]; SAT2 [PMID 4156831, 12803540]; SLC22A1 [PMID 8920635, 9653080, 11134050, 12883891, 15035803]; SLC22A2 [PMID 8920635, 9653080, 11134050, 12883891, 15035803]; SLC22A3 [PMID 8920635, 9653080, 9830022, 12883891, 15035803, 20858707 and 2 more]; SLC6A2 [PMID 8920635, 9653080, 12719981, 15035803]; SLC6A3 [PMID 8920635, 9653080, 11719704, 12719981, 15035803, 16005927 and 12 more]; SLC6A4 [PMID 8920635, 9653080, 11134050, 12719981, 15035803].
MAOB catalyses a step that precedes the step catalysed by ABTB2 [PMID 1657986, 4156831, 8255365, 8920635, 9653080, 9924972 and 7 more]; ADH1A [PMID 3466164, 8920635, 9653080, 15035803]; ADH1B [PMID 3466164, 8920635, 9653080, 15035803]; ADH1C [PMID 3466164, 8920635, 9653080, 15035803]; ADH4 [PMID 3466164, 8920635, 9653080, 15035803]; ADH5 [PMID 3466164, 8920635, 9653080, 15035803]; ADH6 [PMID 3466164, 8920635, 9653080, 15035803]; ADH7 [PMID 3466164, 8920635, 9653080, 15035803]; ADHFE1 [PMID 3466164, 8920635, 9653080, 15035803]; AKR1A1 [PMID 4156831, 8255365, 8920635, 9653080, 9924972, 10389141 and 8 more]; AKR1B1 [PMID 4156831, 8255365, 8920635, 9653080, 9924972, 10389141 and 7 more]; ALDH1A1 [PMID 4156831, 8920635, 9653080, 9884322, 9924972, 15035803 and 2 more]; ALDH1A2 [PMID 4156831, 8920635, 9653080, 9884322, 9924972, 15035803 and 2 more]; ALDH1A3 [PMID 2071588, 3753983, 6422947, 8255365, 8920635, 9653080 and 8 more]; ALDH3A1 [PMID 2071588, 3753983, 4156831, 6422947, 8255365, 8920635 and 9 more]; ALDH3A2 [PMID 3996536, 4156831, 8920635, 9653080, 9884322, 9924972 and 5 more]; ALDH3B1 [PMID 2071588, 3753983, 4156831, 6422947, 8255365, 8920635 and 10 more]; ALDH3B2 [PMID 2071588, 3753983, 4156831, 6422947, 8255365, 8920635 and 9 more]; ALDH7A1 [PMID 4156831, 8920635, 9653080, 9884322, 9924972, 15035803 and 2 more]; ALDH9A1 [PMID 4156831, 8920635, 9653080, 9884322, 9924972, 15035803 and 2 more]; AOC1 [PMID 8920635, 9131641, 9653080, 11136547, 14715500, 15035803]; AOC3 [PMID 8920635, 9131641, 9653080, 11136547, 14715500, 15035803 and 1 more]; AOX1 [PMID 8920635, 9653080, 11134050, 11306106, 14709625, 15035803 and 1 more]; CAT [PMID 1657986, 3996536, 4156831, 8255365, 8920635, 9653080 and 11 more]; CTPS1 [PMID 4156831, 8255365, 8920635, 9653080, 9924972, 10389141 and 5 more].
MAOB catalyses a step that precedes the step catalysed by DCTD [PMID 4156831, 7642519, 7685356, 8255365, 8920635, 9653080 and 7 more]; DHFR [PMID 4156831, 8255365, 8920635, 9653080, 9924972, 10389141 and 7 more]; ENTPD1 [PMID 8920635, 9653080, 10389141, 15035803, 15230339]; ENTPD3 [PMID 8920635, 9653080, 10389141, 15035803, 15230339]; ENTPD8 [PMID 8920635, 9653080, 10389141, 15035803, 15230339]; EPX [PMID 3996536, 4156831, 8255365, 8920635, 9653080, 9924972 and 8 more]; GLUL [PMID 3996536, 4156831, 8255365, 8551033, 8920635, 9359847 and 9 more]; GPX2 [PMID 807573, 3457020, 3996536, 4016087, 4156831, 6788990 and 19 more]; GPX4 [PMID 4156831, 8255365, 8920635, 9653080, 9924972, 10389141 and 8 more]; HIBCH [PMID 3888072, 4156831, 8255365, 8920635, 9653080, 9924972 and 6 more]; HMGCS1 [PMID 1643670, 4156831, 8255365, 8343533, 8920635, 9653080 and 10 more]; HMGCS2 [PMID 1643670, 4156831, 8255365, 8343533, 8920635, 9653080 and 10 more]; LGSN [PMID 4156831, 8255365, 8920635, 9653080, 9924972, 10389141 and 5 more]; PNPO [PMID 4156831, 6380540, 8255365, 8920635, 9653080, 9924972 and 7 more]; PRDX6 [PMID 807573, 3457020, 4016087, 4156831, 6788990, 8255365 and 19 more]; RHBG [PMID 1417776, 4156831, 8255365, 8595899, 8920635, 9653080 and 12 more]; SLC12A1 [PMID 4156831, 7629105, 8255365, 8640224, 8920635, 9653080 and 10 more]; SLC12A4 [PMID 4156831, 8255365, 8663127, 8920635, 9653080, 9924972 and 11 more]; SLC12A6 [PMID 4156831, 8255365, 8663127, 8920635, 9653080, 9924972 and 11 more]; SLC12A7 [PMID 4156831, 8255365, 8663127, 8920635, 9653080, 9924972 and 11 more]; SLC24A2 [PMID 4156831, 8255365, 8920635, 9478004, 9653080, 9924972 and 11 more]; SLC9A1 [PMID 2536298, 2581505, 4156831, 7631746, 8199403, 8255365 and 12 more]; SLC9A2 [PMID 2536298, 2581505, 4156831, 7631746, 8199403, 8255365 and 12 more]; SLC9A3 [PMID 2536298, 2581505, 4156831, 7631746, 8199403, 8255365 and 12 more]; XDH [PMID 8920635, 9653080, 10389141, 15035803, 17379813, 18621017].
MAOB controls consumption of 1-methylimidazole-4-acetaldehyde [PMID 10344773]; 2-phenylethanaminium [PMID 8920635, 9653080, 10389141, 11134050, 15035803]; 3-hydroxykynurenamine [PMID 8920635, 9653080, 15035803]; 3-methoxytyramine [PMID 10867119]; 5-hydroxykynurenamine [PMID 8920635, 9653080, 15035803]; L-Normetanephrine [PMID 8920635, 9653080, 15035803]; N-acetylputrescinium [PMID 4156831]; adrenaline [PMID 8920635, 9653080, 15035803]; dopaminium(1+) [PMID 8920635, 9653080, 15035803, 16402116]; noradrenaline [PMID 8920635, 9653080, 15035803]; serotonin(1+) [PMID 8920635, 9653080, 11134050, 15035803]; tryptaminium [PMID 8920635, 9653080, 9924972, 15035803, 16402116]; tyraminium [PMID 8255365, 11336106, 14697899].
MAOB controls production of (4-hydroxy-3-methoxyphenyl)acetaldehyde [PMID 10867119]; (4-hydroxyphenyl)acetaldehyde [PMID 4016087, 8255365, 11336106, 14697899]; (5-hydroxyindol-3-yl)acetaldehyde [PMID 8920635, 9653080, 11134050, 15035803]; 1-methyl-4-imidazoleacetic acid [PMID 10344773]; 3,4-dihydroxymandelaldehyde [PMID 8920635, 9653080, 15035803]; 3,4-dihydroxyphenylacetaldehyde [PMID 8920635, 9653080, 15035803, 16402116]; 3-methoxy-4-hydroxyphenylglycolaldehyde [PMID 3996536, 8920635, 9653080, 15035803]; 4-acetamidobutanal [PMID 4156831]; ammonium [PMID 3996536, 4156831, 8255365, 8920635, 9653080, 9924972 and 7 more]; hydrogen peroxide [PMID 3996536, 4016087, 4156831, 6788990, 8255365, 8920635 and 9 more]; indol-3-ylacetaldehyde [PMID 8920635, 9653080, 9924972, 15035803, 16402116, 26686552]; methylammonium [PMID 3996536, 8920635, 9653080, 15035803]; phenylacetaldehyde [PMID 6788990, 8920635, 9653080, 10389141, 11134050, 15035803]; quinoline-4,6-diol [PMID 8920635, 9653080, 15035803]; quinoline-4,8-diol [PMID 8920635, 9653080, 15035803].